Pathway: sulfur metabolism
Organism: Homo sapiens (Human)

Class: Energy metabolism

Member: Sulfite oxidase, mitochondrial, gene SUOX, UniProt P51687, EC 1.8.3.1, 1.7.-.-
  sulfite + O2 + H2O => sulfate + H2O2 [RHEA:24600] PMID:23163752
  2 nitrite + AH2 + 2 H(+) => 2 nitric oxide + A + 2 H2O [RHEA:57488] PMID:41337830
  Cofactors: heme b, Mo-molybdopterin
  Location: Mitochondrion intermembrane space
  Function: Catalyzes the oxidation of sulfite to sulfate, the terminal reaction in the oxidative degradation of sulfur-containing amino acids (By similarity). Can run in reverse direction and reduce nitrite to nitric oxide under physiologically relevant conditions, such as hypoxia (PubMed:41337830).
  Evidence for the pathway: by similarity
